Equation: (S)-2-benzoylsuccinyl-CoA + CoA = benzoyl-CoA + succinyl-CoA
Participants:
- (S)-2-benzoylsuccinyl-CoA [(S)-2-benzoylsuccinyl-CoA(5−)]: CHEBI:189060; formula C32H39N7O20P3S, charge -5; SMILES CC(C)(COP(=O)([O-])OP(=O)([O-])OC[C@H]1O[C@@H](n2cnc3c(N)ncnc32)[C@H](O)[C@@H]1OP(=O)([O-])[O-])[C@@H](O)C(=O)NCCC(=O)NCCSC(=O)[C@@H](CC(=O)[O-])C(=O)c1ccccc1
- CoA [coenzyme A(4−)]: CHEBI:57287; formula C21H32N7O16P3S, charge -4; SMILES CC(C)(COP(=O)([O-])OP(=O)([O-])OC[C@H]1O[C@@H](n2cnc3c(N)ncnc32)[C@H](O)[C@@H]1OP(=O)([O-])[O-])[C@@H](O)C(=O)NCCC(=O)NCCS
- benzoyl-CoA [benzoyl-CoA(4−)]: CHEBI:57369; formula C28H36N7O17P3S, charge -4; SMILES CC(C)(COP(=O)([O-])OP(=O)([O-])OC[C@H]1O[C@@H](n2cnc3c(N)ncnc32)[C@H](O)[C@@H]1OP(=O)([O-])[O-])[C@@H](O)C(=O)NCCC(=O)NCCSC(=O)c1ccccc1
- succinyl-CoA [succinyl-CoA(5−)]: CHEBI:57292; formula C25H35N7O19P3S, charge -5; SMILES CC(C)(COP(=O)([O-])OP(=O)([O-])OC[C@H]1O[C@@H](n2cnc3c(N)ncnc32)[C@H](O)[C@@H]1OP(=O)([O-])[O-])[C@@H](O)C(=O)NCCC(=O)NCCSC(=O)CCC(=O)[O-]
Reaction SMILES (left to right): CC(C)(COP(=O)([O-])OP(=O)([O-])OC[C@H]1O[C@@H](N2C=NC3=C2N=CN=C3N)[C@H](O)[C@@H]1OP(=O)([O-])[O-])[C@@H](O)C(=O)NCCC(=O)NCCSC(=O)[C@@H](CC(=O)[O-])C(=O)C1=CC=CC=C1.CC(C)(COP(=O)([O-])OP(=O)([O-])OC[C@H]1O[C@@H](N2C=NC3=C2N=CN=C3N)[C@H](O)[C@@H]1OP(=O)([O-])[O-])[C@@H](O)C(=O)NCCC(=O)NCCS>>CC(C)(COP(=O)([O-])OP(=O)([O-])OC[C@H]1O[C@@H](N2C=NC3=C2N=CN=C3N)[C@H](O)[C@@H]1OP(=O)([O-])[O-])[C@@H](O)C(=O)NCCC(=O)NCCSC(=O)C1=CC=CC=C1.CC(C)(COP(=O)([O-])OP(=O)([O-])OC[C@H]1O[C@@H](N2C=NC3=C2N=CN=C3N)[C@H](O)[C@@H]1OP(=O)([O-])[O-])[C@@H](O)C(=O)NCCC(=O)NCCSC(=O)CCC(=O)[O-]
Status: approved, chemically balanced.

Enzymes curated in Swiss-Prot (4 proteins, 2 organisms):
- Geobacter metallireducens (strain ATCC 53774 / DSM 7210 / GS-15): bbsB (Q39VG1; physiological direction left-to-right; experimental; PMID:35313080); bbsA (Q39VG2; physiological direction left-to-right; experimental; PMID:35313080)
- Thauera aromatica: bbsB (Q9KJF3; physiological direction left-to-right; experimental; PMID:35313080); bbsA (Q9KJF4; physiological direction left-to-right; experimental; PMID:35313080)

Literature: PMID:35313080

Enzyme classification: EC 2.3.1.310, benzoylsuccinyl-CoA thiolase
Cross-references: MetaCyc RXN-904; KEGG R05587
Rhea entry RHEA:74147.
